dipyrromethane cofactor biosynthesis

Organisms with evidence: not recorded in this copy
Source: MetaCyc

Steps:
1. an apo-[hydroxymethylbilane synthase]-L-cysteine + preuroporphyrinogen => a [hydroxymethylbilane synthase] ES2 intermediate + H2O (RXN-21522)
   no enzyme is linked to this step in the database
2. a [hydroxymethylbilane synthase] ES2 intermediate + porphobilinogen => a [hydroxymethylbilane synthase] ES3 intermediate + ammonium (RXN-21523)
   enzyme: porphobilinogen deaminase, gene not recorded
3. a [hydroxymethylbilane synthase] ES3 intermediate + porphobilinogen => a [hydroxymethylbilane synthase] ES4 intermediate + ammonium (RXN-21524)
   enzyme: porphobilinogen deaminase, gene not recorded
4. a [hydroxymethylbilane synthase] ES4 intermediate + H2O => preuroporphyrinogen + a holo-[hydroxymethylbilane synthase] (RXN-21525)
   enzyme: porphobilinogen deaminase, gene not recorded

Identifier: PWY-8159
Pathway class: Enzyme Cofactor Biosynthesis
Expected taxonomic range: Eukaryota; Bacteria; Archaea
